Reaction: benzylthiol + Benzyloxycarbonyl-Lys = Benzyloxycarbonyl-Lys-thiobenzyl ester + H2O
Not balanced or not checked.

The same reaction in each source database:
- SABIO-RK: H2O + Benzyloxycarbonyl-Lys-thiobenzyl ester = Benzylthiol + Benzyloxycarbonyl-Lys

Names: trypsin
EC numbers: 3.4.21.4 (trypsin)
Source identifiers: SABIO-RK 11857
MetaNetX MNXR130858
